Possible Homo sapiens genes, matched automatically to the figure's text: MICB, MICA, EGFR

Caption: . Schematic diagram summarized how ATM-ATR and EGFR pathway regulate MICA/B expression in NSCLC cells.
Paper: Contrasting Effects of the Cytotoxic Anticancer Drug Gemcitabine and the EGFR Tyrosine Kinase Inhibitor Gefitinib on NK Cell-Mediated Cytotoxicity via Regulation of NKG2D Ligand in Non-Small-Cell Lung Cancer Cells. Riki Okita, et al. PLoS One. 2015;10(10):e0139809. PMC4595469, F7
Pathway figure: Contrasting Effects of the Cytotoxic Anticancer Drug Gemcitabine and the EGFR Tyrosine Kinase Inhibitor Gefitinib on NK Cell-Mediated Cytotoxicity via Regulation of NKG2D Ligand in Non-Small-Cell Lung Cancer Cells
